Organism: Streptomyces avermitilis (strain ATCC 31267 / DSM 46492 / JCM 5070 / NBRC 14893 / NCIMB 12804 / NRRL 8165 / MA-4680)

Sub-pathway: CO(2) and formate from oxalate
Step 1 of 2: Formyl-CoA:oxalate CoA-transferase, gene frc (SAV_1820), UniProt Q82M40, EC 2.8.3.16
  formyl-CoA + oxalate = oxalyl-CoA + formate [RHEA:16545]
  Function: Involved in the catabolism of oxalate and in the adapatation to low pH via the induction of the oxalate-dependent acid tolerance response (ATR). Catalyzes the transfer of the CoA moiety from formyl-CoA to oxalate (By similarity).
  Evidence for the pathway: by sequence model

Pathway: oxalate degradation (metabolic intermediate degradation) in Streptomyces avermitilis (strain ATCC 31267 / DSM 46492 / JCM 5070 / NBRC 14893 / NCIMB 12804 / NRRL 8165 / MA-4680).
